MNXR103503: RE1240

Reaction: acetyl-CoA + N(1)-acetylspermine = H(+) + N(1),N(12)-diacetylspermine + CoA
Mass and charge balanced.
Compounds:
- acetyl-CoA (MNXM1104266; chebi:57288), C23H34N7O17P3S, charge -4, SMILES CC(=O)SCCNC(=O)CCNC(=O)[C@H](O)C(C)(C)COP(=O)([O-])OP(=O)([O-])OC[C@H]1O[C@@H](N2C=NC3=C2N=CN=C3N)[C@H](O)[C@@H]1OP(=O)([O-])[O-]
- N(1)-acetylspermine (MNXM600; chebi:58101), C12H31N4O, charge 3, SMILES CC(=O)NCCC[NH2+]CCCC[NH2+]CCC[NH3+]
- H(+) (MNXM1; mnx:PROTON), H, charge 1, SMILES [H+]
- N(1),N(12)-diacetylspermine (MNXM4676; chebi:58550), C14H32N4O2, charge 2, SMILES CC(=O)NCCC[NH2+]CCCC[NH2+]CCCNC(C)=O
- CoA (MNXM727276; chebi:57287), C21H32N7O16P3S, charge -4, SMILES CC(C)(COP(=O)([O-])OP(=O)([O-])OC[C@H]1O[C@@H](N2C=NC3=C2N=CN=C3N)[C@H](O)[C@@H]1OP(=O)([O-])[O-])[C@@H](O)C(=O)NCCC(=O)NCCS

The same reaction in each source database:
- BiGG RE1240C (RE1240): Coenzyme A + H+ + N(1),N(12)-diacetylsperminium(2+) = Acetyl-CoA + N1 Acetylspermine C12H31N4O
- VMH HMR_6957: h + Coenzyme A + N(1),N(12)-diacetylsperminium(2+) => Acetyl-CoA + N(1)-acetylsperminium(3+)
- VMH RE1240C: Acetyl-CoA + N(1)-acetylsperminium(3+) => h + Coenzyme A + N(1),N(12)-diacetylsperminium(2+)
